IL-10 signal transduction and hypothesized treatment by dual gene therapy
Dual AAV/IL-10 Plus STAT3 Anti-Inflammatory Gene Delivery Lowers Atherosclerosis in LDLR KO Mice, but without Increased Benefit. Maohua Cao, et al. Int J Vasc Med. 2012;2012:524235. PMC3170890, Figure 1

IL-10 signal transduction and hypothesized treatment by dual gene therapy. (a) shows multiple possible IL-10 signal transduction pathways. The STAT3 pathway results in an anti-inflammatory response. (b) shows our attempt to enhance IL-10 signaling at two points with the hypothesis that enhanced gene expression of the anti-inflammatory gene set would occur. The gene delivery is indicated by larger font and bolded IL-10 and STAT3. More powerful signal transduction is represented by larger arrows and larger font.

Candidate Homo sapiens genes, from OCR of the figure and alias matching: STAT3, PDK1, SET
